Regulation of actin cytoskeleton
Gallus gallus pathway, WikiPathways WP824
This pathway was inferred from Homo sapiens pathway WP51(r20783)] with a 76% conversion rate.
Classified as: cell adhesion signaling pathway

A cytoskeleton is a complex, dynamic network of interlinking protein filaments that extends from the cell nucleus to the cell membrane. Actin filaments, composed of the abundant actin protein, are a main component of the cytoskeleton, playing a key role muscle contraction.

How the pathway is wired (the order is not curated; it follows the arrows of the diagram):
1. LPS -> F2
2. F2 -> (CD14, F2R)
3. FN1 -> ITGA1
4. ITGA1 -> (BCAR1, PTK2, CRK)
5. ITGA1 -> CSK
6. CSK -> GRLF1 (ARHGAP35)
7. GRLF1 (ARHGAP35) -| RHOA
8. RHOA -| (RAC1P4, RAC3, LOC442775, RAC1, RAC2)
9. RHOA -> ROCK1
10. RHOA -> DIAP1
11. (RAC1P4, RAC3, LOC442775, RAC1, RAC2) -> MAPK Signaling pathway (dashed line)
12. (RAC1P4, RAC3, LOC442775, RAC1, RAC2) -> IQGAP1
13. (RAC1P4, RAC3, LOC442775, RAC1, RAC2) -| (ABI2, NCKAP1, CYFIP2)
14. (RAC1P4, RAC3, LOC442775, RAC1, RAC2) -> (PAK1, PAK7 (PAK5), PAK2, PAK3, PAK4, PAK6)
15. (RAC1P4, RAC3, LOC442775, RAC1, RAC2) -> BAIAP2
16. (RAC1P4, RAC3, LOC442775, RAC1, RAC2) -> PIP4K2A
17. MAPK Signaling pathway -> Gene Expression (dashed line)
18. IQGAP1 -> Adherens junction pathway (dashed line)
19. (ABI2, NCKAP1, CYFIP2) -| (c3orf10, WASF1)
20. (c3orf10, WASF1) -> ARPC5
21. ARPC5 is linked to (RCJMB04_4h19 (ACTB), RCJMB04_1h13 (ACTG1L))
22. (PAK1, PAK7 (PAK5), PAK2, PAK3, PAK4, PAK6) -> MAPK Signaling pathway (dashed line)
23. (PAK1, PAK7 (PAK5), PAK2, PAK3, PAK4, PAK6) -> (ARHGEF7, ARHGEF6)
24. (PAK1, PAK7 (PAK5), PAK2, PAK3, PAK4, PAK6) -> LIMK1
25. (PAK1, PAK7 (PAK5), PAK2, PAK3, PAK4, PAK6) -| MYLK
26. (ARHGEF7, ARHGEF6) -> CDC42
27. (ARHGEF7, ARHGEF6) -| ARHGEF1
28. (ARHGEF7, ARHGEF6) -> (RAC1P4, RAC3, LOC442775, RAC1, RAC2)
29. CDC42 -> MAPK Signaling pathway (dashed line)
30. CDC42 -> DIAP3
31. CDC42 -> IQGAP1
32. CDC42 -> WAS
33. CDC42 -> (PAK1, PAK7 (PAK5), PAK2, PAK3, PAK4, PAK6)
34. DIAP3 -> BAIAP2
35. BAIAP2 -> ENAH
36. ENAH -> Actin polymerization (dashed line)
37. WAS -> ARPC5
38. ARHGEF1 -> RHOA
39. LIMK1 -| (CFL2, CFL1)
40. (CFL2, CFL1) -> Stabilization of actin (dashed line)
41. MYLK -> MYL1
42. BAIAP2 -> LOC426359 (WASF2)
43. LOC426359 (WASF2) -> ARPC5
44. DIAP1 -> PFN1
45. PFN1 -> Actin polymerization stress fiber (dashed line)
46. GPCR -> GNG12
47. GNG12 -> FGD1
48. GNG12 -> (PAK1, PAK7 (PAK5), PAK2, PAK3, PAK4, PAK6)
49. FGD1 -> CDC42
50. CD14 -> (GNA13, GNA12)
51. (GNA13, GNA12) -> ARHGEF1
52. SOS2 -> RAS
53. RAS -> (BRAF, RAF1, MOS)
54. RAS -> PI3K
55. RAS -> ARHGEF6
56. PI3K -> PIP3
57. PIP3 -> VAV1
58. VAV1 -> (RAC1P4, RAC3, LOC442775, RAC1, RAC2)
59. ARHGEF6 -> (RAC1P4, RAC3, LOC442775, RAC1, RAC2)
60. BRAF -> MAP2K1
61. CRK -> DOCK1
62. DOCK1 -> (RAC1P4, RAC3, LOC442775, RAC1, RAC2)
63. (MAP2K1, MAP2K2) -> (MAPK1 (MAPK3), MAPK3, RCJMB04_5i17 (MAPK4), MAPK4)
64. (MAPK1 (MAPK3), MAPK3, RCJMB04_5i17 (MAPK4), MAPK4) -| (ROCK2, ROCK1)
65. (ROCK2, ROCK1) -> SLC9A1
66. (ROCK2, ROCK1) -> (PIP4K2B, RCJMB04_20j15 (PIP5K1B), PIP5KL1, PIP5K1A, PIP5K1C, PIP4K2A, PIP5K2C)
67. (ROCK2, ROCK1) -> LIMK1
68. (ROCK2, ROCK1) -| RCJMB04_22k13 (PPP1R12A)
69. (ROCK2, ROCK1) -> (MYL1, MYL3)
70. SLC9A1 -> VIL1
71. VIL1 -> Focal adhesion assembly (dashed line)
72. (PIP4K2B, RCJMB04_20j15 (PIP5K1B), PIP5KL1, PIP5K1A, PIP5K1C, PIP4K2A, PIP5K2C) -> PIP2
73. PIP2 -> (VCL, RCJMB04_23c5 (ACTN1))
74. (VCL, RCJMB04_23c5 (ACTN1)) -> Focal adhesion assembly (dashed line)
75. (VCL, RCJMB04_23c5 (ACTN1)) -> Actin polymerization stress fiber (dashed line)
76. RCJMB04_22k13 (PPP1R12A) -| (MYL1, MYL3)
77. (MYL1, MYL3) -> Actomyosin assembly contraction (dashed line)
78. (APC, Apc2) -> ARHGEF4
79. ARHGEF4 -> (RAC1P4, RAC3, LOC442775, RAC1, RAC2)
80. ARHGEF7 -> GIT1
81. GIT1 -| (RDX, EZR, MSN, PXN)
82. (RDX, EZR, MSN, PXN) -> Focal adhesion assembly (dashed line)
83. TMSB4X -> Actin polymerization (dashed line)
84. PFN1 -> Actin polymerization (dashed line)
85. PFN1 is linked to (RCJMB04_4h19 (ACTB), RCJMB04_1h13 (ACTG1L))
86. PIP4K2A -> PIP2
87. PIP2 -> VCL
88. PIP2 -| GSN
89. VCL -> Focal complex assembly (dashed line)
90. GSN -> Stabilization of actin (dashed line)
91. ? -> (SSH1, SSH2, SSH3)
92. (SSH1, SSH2, SSH3) -> (CFL2, CFL1)

Also drawn, without a connecting line: (MRAS, NRAS, RRAS2, RRAS, C11orf13, KRAS); (PIK3C3, PIK3R5, Pik3c2b, PIK3R2, PIK3C2G, PIK3R1, PIK3CA, PIK3C2A, PIK3CB, PIK3R3, PIK3CG, PIK3R4, PIK3CD); (FGF5, PDGFA, FGF10, FGF9, FGF7, FGF14, FGF3, FGF12, EGF, FGF4, FGF20, FGF17, FGF23, FGF15, FGF18, FGF21, FGF2, FGF22, FGF16, FGF13, PDGFB, FGF6, FGF1, FGF11, FGF8); (CHRM3, CHRM2, CHRM1, BDKRB1, CHRM5, CHRM4, BDKRB2); (EGFR, FGFR4, PDGFRB, FGFR3, PDGFRA, FGFR2, FGFR1); RCJMB04_4h19 (ACTB); RCJMB04_1h13 (ACTG1L); MYH10

Members (131): PIP4K2B, MAPK3, CHRM3, PIP5K1B, GSN, SSH1, PAK1, PIK3C3, FGF5, PDGFA, PIK3R5, SOS2, BAIAP2, IQGAP1, VCL, FGF10, ARHGEF1, ARHGEF7, GNA13, RDX, MYH10, ABI2, CHRM2, PIK3C2B, FGF9, EGFR, ENAH, SSH2, ARHGAP35, RAC3, WASF2, PAK5, MRAS, MAP2K1, LIMK1, BDKRB1, FGF7, VIL1, GNA12, NCKAP1, FGF14, ACTB, PIK3R2, PAK2, FGFR4, FGF3, CHRM5, FGF12, CDC42, TMSB4X, PIK3C2G, EGF, ARHGEF4, BCAR1, MYLK, SSH3, FGF4, PIK3R1, PAK3, DOCK1, CHRM4, CFL2, CD14, PDGFRB, ARPC5, PIK3CA, PTK2, FGF20, RHOA, SLC9A1, FGFR3, PIK3C2A, FGF23, PIK3CB, BDKRB2, ROCK2, FGF18, PIP4K2A, NRAS, FGF2, PIK3R3, EZR, ROCK1, ACTG1L, FGF22, FN1, FGF16, PIK3CG, ARHGEF6, MYL1, RAC1, BRAF, PPP1R12A, RRAS, PIK3R4, APC, PDGFRA, KRAS, FGF13, PIP5K1A, WASF1, PAK4, ACTN1, GNG12, PIP5K1C, SOS1, MSN, CRK, ITGA1, RAF1, CSK, PDGFB, CYFIP2, MYL3, MAP2K2, PXN, RAC2, FGFR2, PIK3CD, MAPK4, PAK6, APC2, GIT1, CFL, MOS, FGF6, FGF1, F2, F2R, FGFR1, FGF8

Compounds: PIP2, Bradykinin, Acetylcholine, LPS, PIP3

Diagram labels: RTK; PI3K; RAS; Chemotactic factor; Chemotatic factor; GPCR; Growth Factor (GF); Filipodia; Focal adhesion pathway; Lamellipodia; stress fiber